pelargonidin 3-O-beta-D-caffeoylglucoside (cpd24773) in ModelSEED biochemistry

formula C30H26O13, charge 0, mass 594.0; SMILES O=c1cc(O)cc2oc(-c3ccc(O)cc3)c(O[C@@H]3O[C@H](C[O+]=C([O-])C=Cc4ccc(O)c(O)c4)[C@@H](O)[C@H](O)[C@H]3O)cc1-2; InChIKey OUWGZZOPFVOIFO-SHPGVJHPSA-N

MetaCyc CPD-7383

Formed in:
- Caffeoyl-CoA + Pelargonidin 3-glucoside <=> CoA + pelargonidin 3-O-beta-D-caffeoylglucoside (rxn24551, EC 2.3.1.-)
Consumed in:
- pelargonidin 3-O-beta-D-caffeoylglucoside + UDP-GLUCOSE => UDP + H+ + Bisdemalonylsalvianin (rxn24648, EC 2.4.1.-)
- UDP-glucose + pelargonidin 3-O-beta-D-caffeoylglucoside => UDP + H+ + Bisdemalonylsalvianin (rxn24649, EC 2.4.1.-)